Left side:
- 1-hexadecanoylglycerone 3-phosphate [1-palmitoylglycerone 3-phosphate(2−)]: CHEBI:58303; formula C19H35O7P, charge -2; SMILES CCCCCCCCCCCCCCCC(=O)OCC(=O)COP(=O)([O-])[O-]
- hexadecan-1-ol: CHEBI:16125; formula C16H34O, charge 0; SMILES CCCCCCCCCCCCCCCCO
Right side:
- 1-O-hexadecylglycerone 3-phosphate [1-palmitylglycerone 3-phosphate(2−)]: CHEBI:77429; formula C19H37O6P, charge -2; SMILES CCCCCCCCCCCCCCCCOCC(=O)COP(=O)([O-])[O-]
- hexadecanoate: CHEBI:7896; formula C16H31O2, charge -1; SMILES CCCCCCCCCCCCCCCC(=O)[O-]
- H(+) [hydron]: CHEBI:15378; formula H, charge 1; SMILES [H+]
Reaction SMILES (left to right): CCCCCCCCCCCCCCCC(=O)OCC(=O)COP(=O)([O-])[O-].CCCCCCCCCCCCCCCCO>>CCCCCCCCCCCCCCCCOCC(=O)COP(=O)([O-])[O-].CCCCCCCCCCCCCCCC(=O)[O-].[H+]
Status: approved, chemically balanced.

Enzymes curated in Swiss-Prot (4 proteins, 4 organisms):
- Cavia porcellus (Guinea pig): AGPS, Alkyldihydroxyacetonephosphate synthase, peroxisomal (P97275; physiological direction left-to-right; experimental; PMID:10692424, PMID:8399344, PMID:9989261)
- Homo sapiens (Human): AGPS, Alkyldihydroxyacetonephosphate synthase, peroxisomal (O00116; physiological direction left-to-right; experimental; PMID:9553082)
- Mus musculus (Mouse): Agps, Alkyldihydroxyacetonephosphate synthase, peroxisomal (Q8C0I1; physiological direction left-to-right; experimental; PMID:6833249)
- Rattus norvegicus (Rat): Agps, Alkyldihydroxyacetonephosphate synthase, peroxisomal (Q9EQR2; physiological direction left-to-right; by similarity)

Literature: PMID:6833249, PMID:7030211, PMID:8399344, PMID:9989261, PMID:9714777

These participants make up RHEA:40659: 1-hexadecanoylglycerone 3-phosphate + hexadecan-1-ol = 1-O-hexadecylglycerone 3-phosphate + hexadecanoate + H(+)
Gene Ontology function: GO:0008609 alkylglycerone-phosphate synthase activity
Specific form of: a long chain fatty alcohol + a 1-acylglycerone 3-phosphate = a 1-O-alkylglycerone 3-phosphate + a long-chain fatty acid + H(+) (RHEA:36171)
